RAB24 (RAB24, member RAS oncogene family)
Signalling relations curated in SPIKE. Organism: Homo sapiens.

- Member of: Rab GTPases (family)
- Interacts with: GDI2 (IP) [PMID 20562859]; NSF (IP) [PMID 20562859]; GDI1 (IP) [PMID 20562859]; PKP1 (IP) [PMID 20562859]